An enzyme

## Reaction
5-aminosalicylate + O2 = (2Z,4E)-4-amino-6-oxohepta-2,4-dienedioate

## Reactions in KEGG
5-Aminosalicylate + Oxygen <=> (2Z,4E)-4-Amino-6-oxohepta-2,4-dienedioate (R12147)

## Substrates
5-aminosalicylate; O2

## Products
(2Z,4E)-4-amino-6-oxohepta-2,4-dienedioate

Name of this enzyme: 5-aminosalicylate 1,2-dioxygenase
EC 1.13.11.86
Class: Oxidoreductases > Acting on single donors with incorporation of molecular oxygen (oxygenases) > With incorporation of two atoms of oxygen
Systematic name: 5-aminosalicylate:oxygen 1,2-oxidoreductase (ring-opening)
Also called: mabB (gene name)

## Comment
Requires iron(II). The enzyme, characterized from different bacteria, is a nonheme iron dioxygenase in the bicupin family.

## Orthologs
5-aminosalicylate 1,2-dioxygenase (mabB, K23019)

## History
EC 1.13.11.86 created 2018

## References
Stolz A et al. Bacterial metabolism of 5-aminosalicylic acid. Initial ring cleavage. Biochem J 282 ( Pt 3):675-80 (1992) PMID:1554350
Yu H et al. Novel Gene Encoding 5-Aminosalicylate 1,2-Dioxygenase from Comamonas sp. Strain QT12 and Catalytic Properties of the Purified Enzyme. J Bacteriol 200:e00395-17 (2018) PMID:29038259
